ODR4 (Homo sapiens): relations recorded in Comparative Toxicogenomics Database

ODR4 is affected by (-)-epigallocatechin 3-gallate [PMID 31195006]; Gold [PMID 25523186]; N(alpha)-methyl-L-tryptophan [PMID 31054353]; Resveratrol [PMID 23557933]; acrolein [PMID 32699268]; alpha-pinene [PMID 32699268]; benzo[a]pyrene [PMID 26238291]; benzo[a]pyrene diol epoxide I [PMID 20018196]; cisplatin [PMID 27392435]; cyclosporin A [PMID 21632981, 25562108, 27989131]; dicrotophos [PMID 28302478]; gallic acid [PMID 34408198]; isotretinoin [PMID 20436886]; ivermectin [PMID 32959892]; leflunomide [PMID 28988120]; methyl methanesulfonate [PMID 23649840]; ozone [PMID 32699268]; perfluorooctane-1-sulfonic acid [PMID 27153767]; valproic acid [PMID 29154799]; volatile organic compound [PMID 32699268].